Drug: Agatolimod sodium (USAN)
KEGG drug D08842

Properties:
  Formula: C236H303N70O133P23S23Na23
  Exact mass: 8221.4287
  Mol weight: 8227.03
  Type: Antisense oligonucleotide

Efficacy:
  Antineoplastic, Toll-like receptor agonist

Targets:
  TLR9 (CD289)

Pathways of the targets:
  Toll-like receptor signaling pathway (hsa04620)

Classification:
  Target-based classification of drugs > Signaling molecules and receptors > Pattern recognition receptors > Toll-like receptors > TLR9 (CD289)

Comment:
  Oligonucleotide
  Chemical structure group: DG01428

Cross-references:
  CAS: 541547-35-7
  PubChem: 96025525
